Category: CAMSAP1
Organism: Homo sapiens
Source: UniProt family, family

Members (3):
CAMSAP1, CAMSAP2, CAMSAP3